Reaction: UDP (MNXM1102128) + 1-16:0-2-18:2-digalactosyldiacylglycerol (MNXM13868) + H(+) (MNXM1) = UDP-alpha-D-galactose (MNXM1104754) + 1-(9Z,12Z-octadecadienoyl)-2-hexadecanoyl-3-beta-D-galactosyl-sn-glycerol (MNXM7974)
Mass and charge balanced.
Compounds:
- UDP (MNXM1102128; chebi:58223), C9H11N2O12P2, charge -3, SMILES O=C1C=CN([C@@H]2O[C@H](COP(=O)([O-])OP(=O)([O-])[O-])[C@@H](O)[C@H]2O)C(=O)N1
- 1-16:0-2-18:2-digalactosyldiacylglycerol (MNXM13868; metacycM:CPD-8163), C49H88O15, charge 0, SMILES CCCCC/C=C\C/C=C\CCCCCCCC(=O)O[C@H](COC(=O)CCCCCCCCCCCCCCC)CO[C@@H]1O[C@H](CO[C@@H]2O[C@H](CO)[C@H](O)[C@H](O)[C@H]2O)[C@H](O)[C@H](O)[C@H]1O
- H(+) (MNXM1; mnx:PROTON), H, charge 1, SMILES [H+]
- UDP-alpha-D-galactose (MNXM1104754; chebi:66914), C15H22N2O17P2, charge -2, SMILES O=C1C=CN([C@@H]2O[C@H](COP(=O)([O-])OP(=O)([O-])O[C@H]3O[C@H](CO)[C@H](O)[C@H](O)[C@H]3O)[C@@H](O)[C@H]2O)C(=O)N1
- 1-(9Z,12Z-octadecadienoyl)-2-hexadecanoyl-3-beta-D-galactosyl-sn-glycerol (MNXM7974; slm:000500531), C43H78O10, charge 0, SMILES CCCCC/C=C\C/C=C\CCCCCCCC(=O)OC[C@H](CO[C@@H]1O[C@H](CO)[C@H](O)[C@H](O)[C@H]1O)OC(=O)CCCCCCCCCCCCCCC

The same reaction in each source database:
- ModelSEED: UDP-galactose + 1-(9Z,12Z-octadecadienoyl)-2-hexadecanoyl-3-O-beta-D-galactosyl-sn-glycerol = UDP + 1-16:0-2-18:2-digalactosyldiacylglycerol

Names: Digalactosyldiacylglycerol synthase; RXN-1225.c.chlamyexp.CPD-8073_CPD-8163; digalactosyldiacylglycerol synthase
EC numbers: 2.4.1.241 (digalactosyldiacylglycerol synthase)
Source identifiers: ModelSEED rxn38933
MetaNetX MNXR182623
